Source: MiMeDB, the Microbial Metabolites Database

Reactions (main precursor => main product)
Farnesyl pyrophosphate => Heme O; enzyme: Protoheme IX farnesyltransferase; found in 1 microbe, among them Escherichia coli; source PathBank
L-Cysteine => diphosphate; enzyme: Protein farnesyltransferase subunit beta; found in 6 microbes, among them Pyricularia oryzae, Schizosaccharomyces pombe, Saccharomyces cerevisiae, Candida albicans; source RHEA
L-Cysteine => diphosphate; enzyme: Protein farnesyltransferase subunit beta; found in 5 microbes, among them Pyricularia oryzae, Schizosaccharomyces pombe, Saccharomyces cerevisiae; source RHEA
L-Cysteine => diphosphate; enzyme: Protein farnesyltransferase/geranylgeranyltransferase type-1 subunit alpha; found in 11 microbes, among them Schizosaccharomyces pombe, Candida albicans, Saccharomyces cerevisiae; source RHEA
L-Cysteine => diphosphate; enzyme: Protein farnesyltransferase/geranylgeranyltransferase type-1 subunit alpha; found in 4 microbes, among them Schizosaccharomyces pombe, Saccharomyces cerevisiae; source RHEA

Reaction type: Farnesylation